Pathway: phosphatidylethanolamine biosynthesis
Organism: Burkholderia orbicola (strain MC0-3)

Class: Phospholipid metabolism

Sub-pathway: phosphatidylethanolamine from CDP-diacylglycerol
Step 2 of 2: Phosphatidylserine decarboxylase proenzyme, gene psd (Bcenmc03_2285), UniProt B1JVQ3, EC 4.1.1.65
  a 1,2-diacyl-sn-glycero-3-phospho-L-serine + H(+) = a 1,2-diacyl-sn-glycero-3-phosphoethanolamine + CO2 [RHEA:20828]
  Cofactors: pyruvate
  Location: Cell membrane; Peripheral membrane protein
  Evidence for the pathway: by sequence model
